# Starch and sucrose metabolism
KEGG reference pathway map00500
Class: Metabolism > Carbohydrate metabolism

Trehalose biosynthesis, D-glucose-1P => trehalose (module M00565):
1. D-Glucose 1-phosphate => ADP-glucose. Reaction R00948: ATP + D-Glucose 1-phosphate <=> Diphosphate + ADP-glucose [EC 2.7.7.27]. Catalysed by glucose-1-phosphate adenylyltransferase (glgC, K00975). Genes: Arabidopsis APS2, APL2, APL4, APL3, APL1, ADG1; E. coli glgC.
2. ADP-glucose => Amylose. Reaction R02421: ADP-glucose + Amylose <=> ADP + Amylose [EC 2.4.1.21, 2.4.1.242]. Catalysed by starch synthase (glgA, K00703); granule-bound starch synthase (WAXY, K13679); glycogen synthase (glgA, K20812). Genes: Arabidopsis SS3, SS2, SS4, SS1, GBSS1; E. coli glgA.
3. Reaction R02110: Amylose <=> Starch [EC 2.4.1.18]. Catalysed by 1,4-alpha-glucan branching enzyme (GBE1, glgB, K00700); 1,4-alpha-glucan branching enzyme (K16149). Genes: human GBE1; budding yeast GLC3; Arabidopsis SBE2.1, EMB2729, SBE2.2; E. coli glgB.
4. Starch => Maltodextrin. Reaction R11261: Starch + n H2O <=> (n+1) Maltodextrin [EC 3.2.1.68]. Catalysed by isoamylase (ISA, treX, K01214). Genes: Arabidopsis DBE1, ISA1, ISA3.
5. Reaction R01824: Maltodextrin <=> 1-alpha-D-[(1->4)-alpha-D-Glucosyl](n-1)-alpha-D-glucopyranoside [EC 5.4.99.15]. Catalysed by (1->4)-alpha-D-glucan 1-alpha-D-glucosylmutase (treY, glgY, K06044).
6. 1-alpha-D-[(1->4)-alpha-D-Glucosyl](n-1)-alpha-D-glucopyranoside => alpha,alpha-Trehalose. Reaction R11256: 1-alpha-D-[(1->4)-alpha-D-Glucosyl](n-1)-alpha-D-glucopyranoside + H2O <=> alpha,alpha-Trehalose + Maltodextrin [EC 3.2.1.141]. Catalysed by maltooligosyltrehalose trehalohydrolase (treZ, glgZ, K01236).

Glycogen biosynthesis, glucose-1P => glycogen/starch (module M00854):
1. D-Glucose 1-phosphate => UDP-glucose. Reaction R00289: UTP + D-Glucose 1-phosphate <=> Diphosphate + UDP-glucose [EC 2.7.7.64, 2.7.7.9]. Catalysed by UTP--glucose-1-phosphate uridylyltransferase (UGP2, galU, K00963); UTP---glucose-1-phosphate uridylyltransferase (cugP, K28660). Genes: human UGP2; budding yeast YHL012W, UGP1; Arabidopsis UGP1, UGP2; E. coli galU, galF.
2. UDP-glucose => Amylose. Reaction R00292: UDP-glucose + Amylose <=> UDP + Amylose [EC 2.4.1.11, 2.4.1.242]. Catalysed by glycogen synthase (GYS, K00693); glycogenin (GYG1, GYG2, K00750); granule-bound starch synthase (WAXY, K13679); glycogen synthase (K16150); glycogen phosphorylase/synthase (K16153); glycogen synthase (glgA, K20812). Genes: human GYS1, GYS2, GYG1, GYG2; budding yeast GSY1, GSY2, GLG2, GLG1; Arabidopsis GBSS1.
3. From the substrate of step 1: D-Glucose 1-phosphate => ADP-glucose. Reaction R00948 (glgC), as in step 1 of module M00565.
4. ADP-glucose => Amylose. Reaction R02421 (glgA, WAXY), as in step 2 of module M00565.
5. Amylose => Starch. Reaction R02110 (GBE1, 1,4-alpha-glucan branching enzyme), as in step 3 of module M00565.

Glycogen degradation, glycogen => glucose-6P (module M00855):
1. Starch => D-Glucose 1-phosphate. Reaction R02111: Starch + Orthophosphate <=> Amylose + D-Glucose 1-phosphate [EC 2.4.1.1]. Catalysed by glycogen phosphorylase (PYG, glgP, K00688); 4-alpha-glucanotransferase (malQ, K00705); glycogen debranching enzyme (AGL, K01196); pullulanase (pulA, K01200); glycogen debranching enzyme (glgX, K02438); glycogen phosphorylase/synthase (K16153); 4-alpha-glucanotransferase (jgt, K22451). Genes: human PYGB, PYGL, PYGM, AGL; budding yeast GPH1, GDB1; Arabidopsis PHS1, PHS2, DPE2, DPE1; E. coli malP, glgP, malQ, glgX.
2. Reaction R08639: D-Glucose 1-phosphate <=> D-Glucose 6-phosphate [EC 5.4.2.2, 5.4.2.5]. Catalysed by phosphoglucomutase (pgm, K01835); phosphomannomutase / phosphoglucomutase (pmm-pgm, K15778). Genes: human PGM1; budding yeast PGM1, PGM2, PRM15; Arabidopsis PGM3, PGM2, PGM; E. coli pgm.

Further reactions:
D-Glucose 1-phosphate => alpha-D-Glucose 1,6-bisphosphate. Reaction R00949: ATP + D-Glucose 1-phosphate <=> ADP + alpha-D-Glucose 1,6-bisphosphate [EC 2.7.1.10]. Enzyme: phosphoglucokinase.
D-Glucose 1-phosphate => GDP-glucose. Reaction R00954: GTP + D-Glucose 1-phosphate <=> Diphosphate + GDP-glucose [EC 2.7.7.34]. Enzyme: glucose-1-phosphate guanylyltransferase.
GDP-glucose => D-Glucose 1-phosphate. Reaction R01233: GDP-glucose + H2O <=> GMP + D-Glucose 1-phosphate [EC 3.6.1.-].
D-Glucose 1-phosphate => CDP-glucose. Reaction R00956: CTP + D-Glucose 1-phosphate <=> Diphosphate + CDP-glucose [EC 2.7.7.33]. Catalysed by glucose-1-phosphate cytidylyltransferase (rfbF, K00978).
D-Glucose 1-phosphate => alpha-D-Glucose 1,6-bisphosphate + D-Glucose. Reaction R00960: 2 D-Glucose 1-phosphate <=> alpha-D-Glucose 1,6-bisphosphate + D-Glucose [EC 2.7.1.41]. Enzyme: glucose-1-phosphate phosphodismutase.
D-Glucose => D-Glucose 6-phosphate. Reaction R00299: ATP + D-Glucose <=> ADP + D-Glucose 6-phosphate [EC 2.7.1.1, 2.7.1.2]. Catalysed by hexokinase (HK, K00844); glucokinase (glk, K00845); glucokinase (GCK, K12407); glucokinase (glk, K25026). Genes: human HK1, HK2, HK3, HKDC1, GCK; budding yeast GLK1, EMI2, HXK1, HXK2, NGK1; Arabidopsis HXK3, HKL1, HXK2, ATHXK4, HXK1, HKL3; E. coli glk.
D-Glucose 6-phosphate => D-Glucose. Reaction R00303: D-Glucose 6-phosphate + H2O <=> D-Glucose + Orthophosphate [EC 3.1.3.58, 3.1.3.9]. Catalysed by glucose-6-phosphatase (G6PC, K01084). Genes: human G6PC1, G6PC2, G6PC3.
D-Glucose + ADP-glucose => alpha,alpha-Trehalose. Reaction R08946: ADP-glucose + D-Glucose <=> alpha,alpha-Trehalose + ADP [EC 2.4.1.245]. Catalysed by trehalose synthase (treT, K13057).
alpha,alpha-Trehalose => D-Glucose. Reaction R00010: alpha,alpha-Trehalose + H2O <=> 2 D-Glucose [EC 3.2.1.28]. Catalysed by alpha,alpha-trehalase (TREH, treA, K01194); alpha,alpha-trehalase (K22934); alpha,alpha-trehalase (ATH1, K28899). Genes: human TREH; budding yeast NTH2, NTH1, ATH1; Arabidopsis TRE1; E. coli treA, treF.
D-Glucose + UDP-glucose => alpha,alpha-Trehalose. Reaction R11306: UDP-glucose + D-Glucose <=> alpha,alpha-Trehalose + UDP [EC 2.4.1.245]. Catalysed by trehalose synthase (treT, K13057).
alpha,alpha-Trehalose => D-Glucose + beta-D-Glucose 1-phosphate. Reaction R02727: alpha,alpha-Trehalose + Orthophosphate <=> D-Glucose + beta-D-Glucose 1-phosphate [EC 2.4.1.64]. Catalysed by alpha,alpha-trehalose phosphorylase (treP, K05342).
Reaction R11310: beta-D-Glucose 1-phosphate <=> D-Glucose 6-phosphate [EC 5.4.2.6]. Catalysed by beta-phosphoglucomutase (pgmB, K01838). Genes: E. coli ycjU.
Reaction R00771: D-Glucose 6-phosphate <=> D-Fructose 6-phosphate [EC 5.3.1.9]. Catalysed by glucose-6-phosphate isomerase (GPI, pgi, K01810); glucose-6-phosphate isomerase, archaeal (pgi1, K06859); transaldolase / glucose-6-phosphate isomerase (tal-pgi, K13810); glucose/mannose-6-phosphate isomerase (pgi-pmi, K15916). Genes: human GPI; budding yeast PGI1; Arabidopsis PGI1, AT5G42740; E. coli pgi.
UDP-glucose + D-Glucose 6-phosphate => alpha,alpha'-Trehalose 6-phosphate. Reaction R02737: UDP-glucose + alpha-D-Glucose 6-phosphate <=> UDP + alpha,alpha'-Trehalose 6-phosphate [EC 2.4.1.15]. Catalysed by trehalose 6-phosphate synthase (otsA, K00697); trehalose 6-phosphate synthase/phosphatase (TPS, K16055). Genes: budding yeast TPS1, TPS2; Arabidopsis TPS7, TPS2, TPS3, TPS9, TPS10, ATTPS6, TPS8, TPS1, TPS11, TPS5, TPS4; E. coli otsA.
alpha,alpha'-Trehalose 6-phosphate => D-Glucose + D-Glucose 6-phosphate. Reaction R00837: H2O + alpha,alpha'-Trehalose 6-phosphate <=> D-Glucose + D-Glucose 6-phosphate [EC 3.2.1.122, 3.2.1.93]. Catalysed by trehalose-6-phosphate hydrolase (treC, K01226); maltose-6'-phosphate glucosidase (glvA, K01232). Genes: E. coli treC.
alpha,alpha'-Trehalose 6-phosphate => alpha,alpha-Trehalose. Reaction R02778: alpha,alpha'-Trehalose 6-phosphate + H2O <=> alpha,alpha-Trehalose + Orthophosphate [EC 3.1.3.12]. Catalysed by trehalose 6-phosphate phosphatase (otsB, K01087); trehalose 6-phosphate synthase/phosphatase (TPS, K16055). Genes: budding yeast TPS2; Arabidopsis TPPC, TPPD, TPPB, TPPE, TPPF, TPPG, TPPH, TPPI, ATTPPA, TPPJ, TPS7, TPS2, TPS3, TPS9, TPS10, ATTPS6, TPS8, TPS1, TPS11, TPS5, TPS4; E. coli otsB.
alpha,alpha-Trehalose => alpha,alpha'-Trehalose 6-phosphate. Reaction R02780: alpha,alpha-Trehalose + Protein N(pi)-phospho-L-histidine <=> alpha,alpha'-Trehalose 6-phosphate + Protein histidine [EC 2.7.1.201]. Catalysed by sugar PTS system EIIA component (crr, K02777); trehalose PTS system EIIBC or EIIBCA component (treB, treP, K02819). Genes: E. coli crr, treB.
D-Glucose 1-phosphate => alpha-D-Glucose 1,6-bisphosphate. Reaction R01660: 3-Phospho-D-glyceroyl phosphate + D-Glucose 1-phosphate <=> 3-Phospho-D-glycerate + alpha-D-Glucose 1,6-bisphosphate [EC 2.7.1.106]. Catalysed by glucose-1,6-bisphosphate synthase (PGM2L1, K11809). Genes: human PGM2L1.
D-Glucose 1-phosphate + ADP-glucose => alpha-Maltose 1-phosphate. Reaction R11530: ADP-glucose + D-Glucose 1-phosphate <=> ADP + alpha-Maltose 1-phosphate [EC 2.4.1.342]. Catalysed by alpha-maltose-1-phosphate synthase (glgM, K16148).
alpha-Maltose 1-phosphate => Amylose. Reaction R09994: alpha-Maltose 1-phosphate + Amylose(n) <=> Orthophosphate + Amylose(n+2) [EC 2.4.99.16]. Catalysed by starch synthase (maltosyl-transferring) (glgE, K16147).
GDP-glucose => Cellulose. Reaction R02890: GDP + Cellulose <=> GDP-glucose + Cellulose [EC 2.4.1.29]. Enzyme: cellulose synthase (GDP-forming).
Cellulose => Cellobiose. Reaction R02886: Cellulose + H2O <=> Cellulose + Cellobiose [EC 3.2.1.91]. Catalysed by cellulose 1,4-beta-cellobiosidase (CBH1, K01225); cellulose 1,4-beta-cellobiosidase (CBH2, cbhA, K19668).
Cellobiose => D-Glucose. Reaction R00306: Cellobiose + H2O <=> 2 D-Glucose [EC 3.2.1.21, 3.2.1.74]. Catalysed by beta-glucosidase (K01188); beta-glucosidase (bglX, K05349); beta-glucosidase (bglB, K05350). Genes: human GBA3; Arabidopsis BGLU11, BGLU40, BGLU1, BGLU4, BGLU5, BGLU6, BGLU21, BGLU22, ATA27, BGLU14, BGLU33, BGLU15, BGLU28, BGLU29, BGLU17, PEN2, BGLU25, PYK10, BGLU19, AT3G47050, BGLU27, BGLU16, DIN2, BGLU7, BGLU8, BGLU3, BGLU9, BGLU10, BGLU2, BGLU31, BGLU32, BGLU24, BGLU42, BGLU12, BGLU13, BGLU41, AT3G47000, AT3G47010, AT3G47040, AT5G04885, AT5G20940, AT5G20950, BGLU45, BGLU46, BGLU43, BGLU44, BGLU47; E. coli bglX.
Cellobiose => D-Glucose 1-phosphate + D-Glucose. Reaction R00952: Cellobiose + Orthophosphate <=> D-Glucose 1-phosphate + D-Glucose [EC 2.4.1.20]. Catalysed by cellobiose phosphorylase (K00702).
Cellobiose => 6-Phospho-beta-D-glucosyl-(1,4)-D-glucose. Reaction R11172: Protein N(pi)-phospho-L-histidine + Cellobiose <=> Protein histidine + 6-Phospho-beta-D-glucosyl-(1,4)-D-glucose [EC 2.7.1.205]. Catalysed by cellobiose PTS system EIIA component (celC, chbA, K02759); cellobiose PTS system EIIB component (celA, chbB, K02760); cellobiose PTS system EIIC component (celB, chbC, K02761). Genes: E. coli chbA, chbB, chbC.
6-Phospho-beta-D-glucosyl-(1,4)-D-glucose => D-Glucose 6-phosphate + D-Glucose. Reaction R00839: 6-Phospho-beta-D-glucosyl-(1,4)-D-glucose + H2O <=> D-Glucose + D-Glucose 6-phosphate [EC 3.2.1.86]. Catalysed by 6-phospho-beta-glucosidase (celF, K01222); 6-phospho-beta-glucosidase (bglA, K01223). Genes: E. coli chbF, ascB, bglA, bglB.
Cellulose => Cellodextrin. Reaction R11307: Cellulose + H2O <=> Cellulose + Cellodextrin [EC 3.2.1.4]. Catalysed by endoglucanase (K01179); cellulase (CELB, K19357). Genes: Arabidopsis CEL2, CEL5, GH9B6, GH9C1, GH9C2, KOR2, GH9B1, CEL3, GH9B9, GH9B10, GH9B11, GH9B12, GH9A4, GH9B13, GH9C3, GH9A3, GH9B16, GH9B17, GH9B18, GH9A1.
Cellodextrin => Cellobiose + D-Glucose. Reaction R02887: Cellodextrin + (n-2) H2O <=> (n-2) D-Glucose + Cellobiose [EC 3.2.1.21, 3.2.1.74]. Catalysed by beta-glucosidase (K01188); beta-glucosidase (bglX, K05349); beta-glucosidase (bglB, K05350). Genes: human GBA3; Arabidopsis BGLU11, BGLU40, BGLU1, BGLU4, BGLU5, BGLU6, BGLU21, BGLU22, ATA27, BGLU14, BGLU33, BGLU15, BGLU28, BGLU29, BGLU17, PEN2, BGLU25, PYK10, BGLU19, AT3G47050, BGLU27, BGLU16, DIN2, BGLU7, BGLU8, BGLU3, BGLU9, BGLU10, BGLU2, BGLU31, BGLU32, BGLU24, BGLU42, BGLU12, BGLU13, BGLU41, AT3G47000, AT3G47010, AT3G47040, AT5G04885, AT5G20940, AT5G20950, BGLU45, BGLU46, BGLU43, BGLU44, BGLU47; E. coli bglX.
Reaction R11308: Cellodextrin <=> Cellobiose [EC 3.2.1.4, 3.2.1.91]. Catalysed by endoglucanase (K01179); cellulose 1,4-beta-cellobiosidase (CBH1, K01225); cellulase (CELB, K19357); cellulose 1,4-beta-cellobiosidase (CBH2, cbhA, K19668). Genes: Arabidopsis CEL2, CEL5, GH9B6, GH9C1, GH9C2, KOR2, GH9B1, CEL3, GH9B9, GH9B10, GH9B11, GH9B12, GH9A4, GH9B13, GH9C3, GH9A3, GH9B16, GH9B17, GH9B18, GH9A1.
ADP-glucose => D-Glucose 1-phosphate. Reaction R00951: ADP-glucose + H2O <=> AMP + D-Glucose 1-phosphate [EC 3.6.1.21]. Catalysed by ADP-sugar diphosphatase (NUDX14, K18447). Genes: Arabidopsis NUDX14.
Starch => D-Glucose. Reaction R01790: Starch + H2O <=> D-Glucose + Starch [EC 3.2.1.3]. Catalysed by glucoamylase (SGA1, K01178); maltase-glucoamylase (MGAM, K12047); glucan 1,4-alpha-glucosidase (susB, K21574). Genes: human MGAM, MGAM2; budding yeast SGA1.
Reaction R02112: Starch <=> Dextrin + Maltose [EC 3.2.1.1, 3.2.1.133, 3.2.1.2]. Catalysed by alpha-amylase (AMY, amyA, K01176); beta-amylase (K01177); cyclomaltodextrinase / maltogenic alpha-amylase / neopullulanase (cd, ma, K01208); maltose alpha-D-glucosyltransferase / alpha-amylase (treS, K05343); maltogenic alpha-amylase (amyM, K05992); alpha-amylase (K07405). Genes: human 124905666, 124905668, 128966568, 128966570, AMY1A, AMY1B, AMY1C, AMY2A, AMY2B; Arabidopsis AMY3, AMY2, AMY1, BAM6, BAM7, BAM1, BAM2, BAM5, CT-BMY, BMY2; E. coli amyA, malS.
Maltose => D-Glucose. Reaction R00028: Maltose + H2O <=> 2 D-Glucose [EC 3.2.1.20]. Catalysed by alpha-glucosidase (malZ, K01187); maltase-glucoamylase (MGAM, K12047); lysosomal alpha-glucosidase (GAA, K12316); neutral alpha-glucosidase C (GANC, K12317). Genes: human MGAM, MGAM2, GAA, GANC; Arabidopsis AT5G11720; E. coli malZ.
Maltose => D-Glucose + beta-D-Glucose 1-phosphate. Reaction R01555: Maltose + Orthophosphate <=> D-Glucose + beta-D-Glucose 1-phosphate [EC 2.4.1.8]. Catalysed by maltose phosphorylase (mapA, K00691).
Reaction R01557: Maltose <=> alpha,alpha-Trehalose [EC 5.4.99.16]. Catalysed by maltose alpha-D-glucosyltransferase / alpha-amylase (treS, K05343).
Maltose => Maltose 6'-phosphate. Reaction R04111: Protein N(pi)-phospho-L-histidine + Maltose <=> Protein histidine + Maltose 6'-phosphate [EC 2.7.1.208]. Catalysed by alpha-glucoside PTS system EIICB component (glvC, malP, K02750); sugar PTS system EIIA component (crr, K02777); maltose/glucose PTS system EIICB component (malX, K02791); maltose PTS system EIICB or EIICBA component (malT, K20108). Genes: E. coli glvB, glvC, crr, malX.
Maltose 6'-phosphate => D-Glucose + D-Glucose 6-phosphate. Reaction R00838: H2O + Maltose 6'-phosphate <=> D-Glucose + D-Glucose 6-phosphate [EC 3.2.1.122]. Catalysed by maltose-6'-phosphate glucosidase (glvA, K01232).
Maltose 6'-phosphate => Maltose. Reaction R10486: Maltose 6'-phosphate + H2O <=> Maltose + Orthophosphate [EC 3.1.3.90]. Catalysed by maltose 6'-phosphate phosphatase (mapP, K06896).
Maltose => D-Glucose + Amylose. Reaction R05196: Amylose + n D-Glucose <=> n Maltose [EC 2.4.1.25]. Catalysed by 4-alpha-glucanotransferase (malQ, K00705); 4-alpha-glucanotransferase (jgt, K22451). Genes: Arabidopsis DPE2, DPE1; E. coli malQ.
Maltose => alpha-Maltose 1-phosphate. Reaction R09945: ATP + Maltose <=> ADP + alpha-Maltose 1-phosphate [EC 2.7.1.175]. Catalysed by maltokinase (pep2, K16146).
Dextrin => D-Glucose. Reaction R01791: Dextrin + H2O <=> D-Glucose + Dextrin [EC 3.2.1.10, 3.2.1.3]. Catalysed by glucoamylase (SGA1, K01178); oligo-1,6-glucosidase (IMA, malL, K01182); sucrase-isomaltase (SI, K01203); maltase-glucoamylase (MGAM, K12047); glucan 1,4-alpha-glucosidase (susB, K21574). Genes: human SI, MGAM, MGAM2; budding yeast SGA1, MAL32, IMA1, MAL12, IMA3, IMA5, IMA4, IMA2.
Reaction R11260: Starch <=> Cyclomaltodextrin [EC 2.4.1.19]. Catalysed by cyclomaltodextrin glucanotransferase (cgt, K00701).
Cyclomaltodextrin => Maltodextrin. Reaction R03122: Cyclomaltodextrin + H2O <=> Maltodextrin [EC 3.2.1.54]. Catalysed by cyclomaltodextrinase / maltogenic alpha-amylase / neopullulanase (cd, ma, K01208).
Maltodextrin => Maltose. Reaction R11262: Maltodextrin + H2O <=> Maltose [EC 3.2.1.1, 3.2.1.133, 3.2.1.2]. Catalysed by alpha-amylase (AMY, amyA, K01176); beta-amylase (K01177); cyclomaltodextrinase / maltogenic alpha-amylase / neopullulanase (cd, ma, K01208); maltose alpha-D-glucosyltransferase / alpha-amylase (treS, K05343); maltogenic alpha-amylase (amyM, K05992); alpha-amylase (K07405). Genes: human 124905666, 124905668, 128966568, 128966570, AMY1A, AMY1B, AMY1C, AMY2A, AMY2B; Arabidopsis AMY3, AMY2, AMY1, BAM6, BAM7, BAM1, BAM2, BAM5, CT-BMY, BMY2; E. coli amyA, malS.
UDP-glucose => D-Glucose 1-phosphate. Reaction R00287: UDP-glucose + H2O <=> UMP + D-Glucose 1-phosphate [EC 3.6.1.45, 3.6.1.9]. Catalysed by ectonucleotide pyrophosphatase/phosphodiesterase family member 1/3 (ENPP1_3, CD203, K01513). Genes: human ENPP1, ENPP3; Arabidopsis AT4G29680.
UDP-glucose => Sucrose 6'-phosphate. Reaction R00766: UDP-glucose + D-Fructose 6-phosphate <=> UDP + Sucrose 6'-phosphate [EC 2.4.1.14]. Catalysed by sucrose-phosphate synthase (sps, SPS, K00696). Genes: Arabidopsis SPS3F, ATSPS4F, SPS2F, SPS1F.
Sucrose 6'-phosphate => Sucrose. Reaction R00805: Sucrose 6'-phosphate + H2O <=> Sucrose + Orthophosphate [EC 3.1.3.24]. Catalysed by sucrose-6-phosphatase (SPP, K07024). Genes: Arabidopsis SPP1, AT2G35840, SPP2, AT3G54270.
Sucrose => D-Glucose + D-Fructose. Reaction R00801: Sucrose + H2O <=> D-Fructose + D-Glucose [EC 3.2.1.10, 3.2.1.20, 3.2.1.26, 3.2.1.48]. Catalysed by oligo-1,6-glucosidase (IMA, malL, K01182); alpha-glucosidase (malZ, K01187); beta-fructofuranosidase (INV, sacA, K01193); sucrase-isomaltase (SI, K01203); maltase-glucoamylase (MGAM, K12047); lysosomal alpha-glucosidase (GAA, K12316); neutral alpha-glucosidase C (GANC, K12317); beta-fructofuranosidase (CINV, K28898). Genes: human SI, MGAM, MGAM2, GAA, GANC; budding yeast MAL32, IMA1, MAL12, IMA3, IMA5, IMA4, IMA2, SUC2; Arabidopsis AT5G11720, ATBETAFRUCT4, FRUCT5, AT1G62660, cwINV4, CWINV5, ATBFRUCT1, CWINV2, cwINV6, A/N-InvD, CINV1, A/N-InvA, A/N-InvF, INVH, A/N-InvC, CINV2, A/N-InvB, INV-E; E. coli malZ.
D-Fructose => D-Fructose 6-phosphate. Reaction R00760: ATP + D-Fructose <=> ADP + D-Fructose 6-phosphate [EC 2.7.1.1, 2.7.1.4]. Catalysed by hexokinase (HK, K00844); fructokinase (scrK, K00847). Genes: human HK1, HK2, HK3, HKDC1; budding yeast GLK1, EMI2, HXK1, HXK2, NGK1; Arabidopsis HXK3, HKL1, HXK2, ATHXK4, HXK1, HKL3, AT1G06020, AT1G06030, AT1G50390, AT1G66430, AT2G31390, AT3G59480, AT4G10260, AT5G51830; E. coli mak.
D-Fructose + UDP-glucose => Sucrose. Reaction R00806: UDP-glucose + D-Fructose <=> UDP + Sucrose [EC 2.4.1.13]. Catalysed by sucrose synthase (SUS, K00695). Genes: Arabidopsis SUS6, SUS4, SUS3, SUS1, SUS5, SUS2.
Sucrose <=> D-Fructose + D-Glucose 1-phosphate. Reaction R00803: Sucrose + Orthophosphate <=> D-Fructose + D-Glucose 1-phosphate [EC 2.4.1.7]. Catalysed by sucrose phosphorylase (gtfA, sucP, K00690).
Sucrose => 3-Ketosucrose. Reaction R00807: Sucrose + FAD <=> 3-Ketosucrose + FADH2 [EC 1.1.99.13]. Enzyme: glucoside 3-dehydrogenase (acceptor).
Sucrose => Sucrose 6-phosphate. Reaction R00811: Sucrose + Protein N(pi)-phospho-L-histidine <=> Sucrose 6-phosphate + Protein histidine [EC 2.7.1.211]. Catalysed by sucrose PTS system EIIBCA or EIIBC component (scrA, sacP, K02810).
Sucrose 6-phosphate => D-Fructose + D-Glucose 6-phosphate. Reaction R03921: Sucrose 6-phosphate + H2O <=> D-Fructose + D-Glucose 6-phosphate [EC 3.2.1.26]. Catalysed by beta-fructofuranosidase (INV, sacA, K01193); beta-fructofuranosidase (CINV, K28898). Genes: budding yeast SUC2; Arabidopsis ATBETAFRUCT4, FRUCT5, AT1G62660, cwINV4, CWINV5, ATBFRUCT1, CWINV2, cwINV6, A/N-InvD, CINV1, A/N-InvA, A/N-InvF, INVH, A/N-InvC, CINV2, A/N-InvB, INV-E.
Sucrose => D-Fructose + Amylose. Reaction R01823: Sucrose + Amylose <=> D-Fructose + Amylose [EC 2.4.1.4]. Catalysed by amylosucrase (ams, K05341).
Sucrose => D-Fructose + Dextran. Reaction R02120: Sucrose + Dextran <=> D-Fructose + Dextran [EC 2.4.1.125, 2.4.1.5]. Catalysed by dextransucrase (gtfB_C_D, K00689).
Reaction R11309: Dextran <=> Isomaltose [EC 3.2.1.11]. Catalysed by dextranase (dexA, K05988).
Isomaltose => D-Glucose. Reaction R01718: Isomaltose + H2O <=> alpha-D-Glucose + D-Glucose [EC 3.2.1.10]. Catalysed by oligo-1,6-glucosidase (IMA, malL, K01182); sucrase-isomaltase (SI, K01203). Genes: human SI; budding yeast MAL32, IMA1, MAL12, IMA3, IMA5, IMA4, IMA2.
Sucrose => (2,1-beta-D-Fructosyl)n + D-Glucose. Reaction R04194: Sucrose + (2,1-beta-D-Fructosyl)n <=> D-Glucose + (2,1-beta-D-Fructosyl)n [EC 2.4.1.9]. Catalysed by inulosucrase (inuJ, K20811).
Sucrose => Levan + D-Glucose. Reaction R05140: D-Glucose + Levan <=> Sucrose + Levan [EC 2.4.1.10]. Catalysed by levansucrase (sacB, K00692).
Levan => Levanbiose. Reaction R10784: Levan + H2O <=> Levan + Levanbiose [EC 3.2.1.64]. Catalysed by levanbiose-producing levanase (lf2, K18775).
Reaction R11311: Levan <=> Levanbiose [EC 3.2.1.65]. Catalysed by levanase (sacC, levB, K01212).
UDP-glucose => Cellulose. Reaction R02889: UDP-glucose + Cellulose <=> UDP + Cellulose [EC 2.4.1.12]. Catalysed by cellulose synthase (UDP-forming) (bcsA, K00694). Genes: E. coli bcsA.
UDP-glucose => 1,3-beta-D-Glucan. Reaction R03118: UDP-glucose + 1,3-beta-D-Glucan <=> UDP + 1,3-beta-D-Glucan [EC 2.4.1.34]. Catalysed by 1,3-beta-glucan synthase (K00706). Genes: budding yeast GSC2, FKS1, FKS3.
1,3-beta-D-Glucan => D-Glucose. Reaction R00308: 1,3-beta-D-Glucan + H2O <=> D-Glucose + 1,3-beta-D-Glucan [EC 3.2.1.39, 3.2.1.58]. Catalysed by glucan endo-1,3-beta-D-glucosidase (EGLC, K01199); glucan 1,3-beta-glucosidase (K01210); glucan endo-1,3-beta-glucosidase 1/2/3 (GN1_2_3, K19891); glucan endo-1,3-beta-glucosidase 4 (GN4, K19892); glucan endo-1,3-beta-glucosidase 5/6 (GN5_6, K19893). Genes: budding yeast EXG2, BGL2, EXG1, SPR1; Arabidopsis AT1G11820, AT1G66250, AT2G01630, AT3G13560, AT4G31140, AT5G58090.
UDP-glucose => beta-D-Glucoside. Reaction R03526: UDP-glucose + ROH <=> UDP + beta-D-Glucoside [EC 2.4.1.35]. Enzyme: phenol beta-glucosyltransferase.
beta-D-Glucoside => D-Glucose. Reaction R03527: beta-D-Glucoside + H2O <=> D-Glucose + ROH [EC 3.2.1.21]. Catalysed by beta-glucosidase (K01188); beta-glucosidase (bglX, K05349); beta-glucosidase (bglB, K05350). Genes: human GBA3; Arabidopsis BGLU11, BGLU40, BGLU1, BGLU4, BGLU5, BGLU6, BGLU21, BGLU22, ATA27, BGLU14, BGLU33, BGLU15, BGLU28, BGLU29, BGLU17, PEN2, BGLU25, PYK10, BGLU19, AT3G47050, BGLU27, BGLU16, DIN2, BGLU7, BGLU8, BGLU3, BGLU9, BGLU10, BGLU2, BGLU31, BGLU32, BGLU24, BGLU42, BGLU12, BGLU13, BGLU41, AT3G47000, AT3G47010, AT3G47040, AT5G04885, AT5G20940, AT5G20950, BGLU45, BGLU46, BGLU43, BGLU44, BGLU47; E. coli bglX.

Other orthologs on the map:
phosphoglucomutase / phosphopentomutase (PGM2, K15779) [EC 5.4.2.2, 5.4.2.7]: human PGM2
trehalose 6-phosphate synthase complex regulatory subunit (TSL1, TPS3, K22337): budding yeast TSL1, TPS3

Modules:
Trehalose biosynthesis, D-glucose-1P => trehalose (M00565)
Glycogen degradation, glycogen => glucose-6P (M00855)
Glycogen biosynthesis, glucose-1P => glycogen/starch (M00854)

Network elements (human):
Glycogen biosynthesis (N00713)
Glycogen degradation (N00718)
Glycogen degradation (amylase) (N00720)

Related pathways:
Glycolysis / Gluconeogenesis (map00010)
Mycolic acid biosynthesis (map00074)
Amino sugar and nucleotide sugar metabolism (map00520)

Cross-references:
GO: 0005982 0005985
